PLEKHA1: pathway-derived functional interactions
Reactome functional interaction network. Organism: Homo sapiens.

PLEKHA1 is functionally linked, without direction, to [same complex] PTPN13.